Curated chemical-gene interactions, Comparative Toxicogenomics Database (part 8 of 10)
Organism: Rattus norvegicus

- the compound inhibits the reaction [Carbon Tetrachloride results in increased expression of REPS1 mRNA] (PMID 31150632)
- the compound inhibits the reaction [Carbon Tetrachloride results in decreased expression of REPS2 mRNA] (PMID 31150632)
- the compound inhibits the reaction [Carbon Tetrachloride results in increased expression of REST mRNA] (PMID 31150632)
- the compound inhibits the reaction [Carbon Tetrachloride results in decreased expression of REV1 mRNA] (PMID 31150632)
- the compound inhibits the reaction [Carbon Tetrachloride results in decreased expression of RFC1 mRNA] (PMID 31150632)
- the compound inhibits the reaction [Carbon Tetrachloride results in decreased expression of RFC2 mRNA] (PMID 31150632)
- the compound inhibits the reaction [Carbon Tetrachloride results in decreased expression of RFESD mRNA] (PMID 31150632)
- the compound inhibits the reaction [Carbon Tetrachloride results in decreased expression of RFX7 mRNA] (PMID 31150632)
- the compound inhibits the reaction [Carbon Tetrachloride results in decreased expression of RFXANK mRNA] (PMID 31150632)
- the compound inhibits the reaction [Carbon Tetrachloride results in decreased expression of RGD1309362 mRNA] (PMID 31150632)
- the compound inhibits the reaction [Carbon Tetrachloride results in decreased expression of RGD1559600 mRNA] (PMID 31150632)
- the compound inhibits the reaction [Carbon Tetrachloride results in decreased expression of RGD1562699 mRNA] (PMID 31150632)
- the compound inhibits the reaction [Carbon Tetrachloride results in increased expression of RGD1563049 mRNA] (PMID 31150632)
- the compound inhibits the reaction [Carbon Tetrachloride results in increased expression of RGD1564480 mRNA] (PMID 31150632)
- the compound inhibits the reaction [Carbon Tetrachloride results in decreased expression of RGN mRNA] (PMID 31150632)
- the compound inhibits the reaction [Carbon Tetrachloride results in increased expression of RGS2 mRNA] (PMID 31150632)
- the compound inhibits the reaction [Carbon Tetrachloride results in decreased expression of RGS3 mRNA] (PMID 31150632)
- the compound inhibits the reaction [Carbon Tetrachloride results in increased expression of RHBDD1 mRNA] (PMID 31150632)
- the compound inhibits the reaction [Carbon Tetrachloride results in increased expression of RHBDF2 mRNA] (PMID 31150632)
- the compound inhibits the reaction [Carbon Tetrachloride results in decreased expression of RHOBTB1 mRNA] (PMID 31150632)
- the compound inhibits the reaction [Carbon Tetrachloride results in decreased expression of RHOBTB2 mRNA] (PMID 31150632)
- the compound inhibits the reaction [Carbon Tetrachloride results in increased expression of RHOQ mRNA] (PMID 31150632)
- the compound inhibits the reaction [Carbon Tetrachloride results in decreased expression of RILP mRNA] (PMID 31150632)
- the compound inhibits the reaction [Carbon Tetrachloride results in increased expression of RIOK2 mRNA] (PMID 31150632)
- the compound inhibits the reaction [Carbon Tetrachloride results in increased expression of RIOK3 mRNA] (PMID 31150632)
- the compound inhibits the reaction [Carbon Tetrachloride results in decreased expression of RMDN1 mRNA] (PMID 31150632)
- the compound inhibits the reaction [Carbon Tetrachloride results in decreased expression of RMDN2 mRNA] (PMID 31150632)
- the compound inhibits the reaction [Carbon Tetrachloride results in decreased expression of RNASE4 mRNA] (PMID 31150632)
- the compound inhibits the reaction [Carbon Tetrachloride results in decreased expression of RNASEH2A mRNA] (PMID 31150632)
- the compound inhibits the reaction [Carbon Tetrachloride results in decreased expression of RNASEH2C mRNA] (PMID 31150632)
- the compound inhibits the reaction [Carbon Tetrachloride results in decreased expression of RNASEK mRNA] (PMID 31150632)
- the compound inhibits the reaction [Carbon Tetrachloride results in increased expression of RND1 mRNA] (PMID 31150632)
- the compound inhibits the reaction [Carbon Tetrachloride results in decreased expression of RND2 mRNA] (PMID 31150632)
- the compound inhibits the reaction [Carbon Tetrachloride results in increased expression of RNF10 mRNA] (PMID 31150632)
- the compound inhibits the reaction [Carbon Tetrachloride results in increased expression of RNF11 mRNA] (PMID 31150632)
- the compound inhibits the reaction [Carbon Tetrachloride results in decreased expression of RNF128 mRNA] (PMID 31150632)
- the compound inhibits the reaction [Carbon Tetrachloride results in decreased expression of RNF135 mRNA] (PMID 31150632)
- the compound inhibits the reaction [Carbon Tetrachloride results in increased expression of RNF138 mRNA] (PMID 31150632)
- the compound inhibits the reaction [Carbon Tetrachloride results in decreased expression of RNF14 mRNA] (PMID 31150632)
- the compound inhibits the reaction [Carbon Tetrachloride results in decreased expression of RNF141 mRNA] (PMID 31150632)
- the compound inhibits the reaction [Carbon Tetrachloride results in decreased expression of RNF152 mRNA] (PMID 31150632)
- the compound inhibits the reaction [Carbon Tetrachloride results in decreased expression of RNF170 mRNA] (PMID 31150632)
- the compound inhibits the reaction [Carbon Tetrachloride results in decreased expression of RNF214 mRNA] (PMID 31150632)
- the compound inhibits the reaction [Carbon Tetrachloride results in increased expression of RNF4 mRNA] (PMID 31150632)
- the compound inhibits the reaction [Carbon Tetrachloride results in decreased expression of RNF43 mRNA] (PMID 31150632)
- the compound inhibits the reaction [Carbon Tetrachloride results in increased expression of RNMT mRNA] (PMID 31150632)
- the compound inhibits the reaction [Carbon Tetrachloride results in increased expression of RNPS1 mRNA] (PMID 31150632)
- the compound inhibits the reaction [Carbon Tetrachloride results in decreased expression of ROGDI mRNA] (PMID 31150632)
- the compound inhibits the reaction [Carbon Tetrachloride results in decreased expression of ROR2 mRNA] (PMID 31150632)
- the compound inhibits the reaction [Carbon Tetrachloride results in decreased expression of RPA1 mRNA] (PMID 31150632)
- the compound inhibits the reaction [Carbon Tetrachloride results in increased expression of RPA2 mRNA] (PMID 31150632)
- the compound inhibits the reaction [Carbon Tetrachloride results in increased expression of RPF1 mRNA] (PMID 31150632)
- the compound inhibits the reaction [Carbon Tetrachloride results in increased expression of RPF2 mRNA] (PMID 31150632)
- the compound inhibits the reaction [Carbon Tetrachloride results in increased expression of RPL22L1 mRNA] (PMID 31150632)
- the compound inhibits the reaction [Carbon Tetrachloride results in increased expression of RPP38 mRNA] (PMID 31150632)
- the compound inhibits the reaction [Carbon Tetrachloride results in increased expression of RRAS2 mRNA] (PMID 31150632)
- the compound inhibits the reaction [Carbon Tetrachloride results in increased expression of RRN3 mRNA] (PMID 31150632)
- the compound inhibits the reaction [Carbon Tetrachloride results in increased expression of RRP1 mRNA] (PMID 31150632)
- the compound inhibits the reaction [Carbon Tetrachloride results in increased expression of RRP12 mRNA] (PMID 31150632)
- the compound inhibits the reaction [Carbon Tetrachloride results in increased expression of RRP15 mRNA] (PMID 31150632)
- the compound inhibits the reaction [Carbon Tetrachloride results in increased expression of RRP7A mRNA] (PMID 31150632)
- the compound inhibits the reaction [Carbon Tetrachloride results in increased expression of RRP8 mRNA] (PMID 31150632)
- the compound inhibits the reaction [Carbon Tetrachloride results in increased expression of RRP9 mRNA] (PMID 31150632)
- the compound inhibits the reaction [Carbon Tetrachloride results in increased expression of RSAD1 mRNA] (PMID 31150632)
- the compound inhibits the reaction [Carbon Tetrachloride results in increased expression of RSL1D1 mRNA] (PMID 31150632)
- the compound inhibits the reaction [Carbon Tetrachloride results in increased expression of RSL24D1 mRNA] (PMID 31150632)
- the compound inhibits the reaction [Carbon Tetrachloride results in decreased expression of RSRP1 mRNA] (PMID 31150632)
- the compound inhibits the reaction [Carbon Tetrachloride results in decreased expression of RT1-S3 mRNA] (PMID 31150632)
- the compound inhibits the reaction [Carbon Tetrachloride results in decreased expression of RT1-T24-3 mRNA] (PMID 31150632)
- the compound inhibits the reaction [Carbon Tetrachloride results in decreased expression of RTL8A mRNA] (PMID 31150632)
- the compound inhibits the reaction [Carbon Tetrachloride results in decreased expression of RTP3 mRNA] (PMID 31150632)
- the compound inhibits the reaction [Carbon Tetrachloride results in decreased expression of RTP4 mRNA] (PMID 31150632)
- the compound inhibits the reaction [Carbon Tetrachloride results in increased expression of RUNX1 mRNA] (PMID 31150632)
- the compound inhibits the reaction [Carbon Tetrachloride results in decreased expression of RUP2 mRNA] (PMID 31150632)
- the compound inhibits the reaction [Carbon Tetrachloride results in increased expression of RUVBL1 mRNA] (PMID 31150632)
- the compound inhibits the reaction [Carbon Tetrachloride results in increased expression of RUVBL2 mRNA] (PMID 31150632)
- the compound inhibits the reaction [Carbon Tetrachloride results in decreased expression of RXRA mRNA] (PMID 31150632)
- the compound inhibits the reaction [Carbon Tetrachloride results in decreased expression of RXRG mRNA] (PMID 31150632)
- the compound inhibits the reaction [Carbon Tetrachloride results in increased expression of S100A10 mRNA] (PMID 31150632)
- the compound inhibits the reaction [Carbon Tetrachloride results in increased expression of S100A11 mRNA] (PMID 31150632)
- the compound inhibits the reaction [Carbon Tetrachloride results in decreased expression of S1PR1 mRNA] (PMID 31150632)
- the compound inhibits the reaction [Carbon Tetrachloride results in increased expression of SAC3D1 mRNA] (PMID 31150632)
- the compound inhibits the reaction [Carbon Tetrachloride results in increased expression of SAMD4A mRNA] (PMID 31150632)
- the compound inhibits the reaction [Carbon Tetrachloride results in increased expression of SAMD4B mRNA] (PMID 31150632)
- the compound inhibits the reaction [Carbon Tetrachloride results in decreased expression of SAMD9L mRNA] (PMID 31150632)
- the compound inhibits the reaction [Carbon Tetrachloride results in decreased expression of SARDH mRNA] (PMID 31150632)
- the compound inhibits the reaction [Carbon Tetrachloride results in increased expression of SARS1 mRNA] (PMID 31150632)
- the compound inhibits the reaction [Carbon Tetrachloride results in decreased expression of SAT2 mRNA] (PMID 31150632)
- the compound inhibits the reaction [Carbon Tetrachloride results in decreased expression of SBK1 mRNA] (PMID 31150632)
- the compound inhibits the reaction [Carbon Tetrachloride results in decreased expression of SCARB1 mRNA] (PMID 31150632)
- the compound inhibits the reaction [Carbon Tetrachloride results in decreased expression of SCCPDH mRNA] (PMID 31150632)
- the compound inhibits the reaction [Carbon Tetrachloride results in decreased expression of SCP2 mRNA] (PMID 31150632)
- the compound inhibits the reaction [Carbon Tetrachloride results in decreased expression of SCPEP1 mRNA] (PMID 31150632)
- the compound inhibits the reaction [Carbon Tetrachloride results in decreased expression of SCRN2 mRNA] (PMID 31150632)
- the compound inhibits the reaction [Carbon Tetrachloride results in increased expression of SDAD1 mRNA] (PMID 31150632)
- the compound inhibits the reaction [Carbon Tetrachloride results in decreased expression of SDC2 mRNA] (PMID 31150632)
- the compound inhibits the reaction [Carbon Tetrachloride results in increased expression of SDCBP2 mRNA] (PMID 31150632)
- the compound inhibits the reaction [Carbon Tetrachloride results in increased expression of SDE2 mRNA] (PMID 31150632)
- the compound inhibits the reaction [Carbon Tetrachloride results in decreased expression of SDF4 mRNA] (PMID 31150632)
- the compound inhibits the reaction [Carbon Tetrachloride results in decreased expression of SDHA mRNA] (PMID 31150632)
- the compound inhibits the reaction [Carbon Tetrachloride results in decreased expression of SDHD mRNA] (PMID 31150632)
- the compound inhibits the reaction [Carbon Tetrachloride results in decreased expression of SDR42E1 mRNA] (PMID 31150632)
- the compound inhibits the reaction [Carbon Tetrachloride results in decreased expression of SEBOX mRNA] (PMID 31150632)
- the compound inhibits the reaction [Carbon Tetrachloride results in decreased expression of SEC14L2 mRNA] (PMID 31150632)
- the compound inhibits the reaction [Carbon Tetrachloride results in decreased expression of SEC14L4 mRNA] (PMID 31150632)
- the compound inhibits the reaction [Carbon Tetrachloride results in increased expression of SEC22B mRNA] (PMID 31150632)
- the compound inhibits the reaction [Carbon Tetrachloride results in increased expression of SEC23B mRNA] (PMID 31150632)
- the compound inhibits the reaction [Carbon Tetrachloride results in increased expression of SEC23IP mRNA] (PMID 31150632)
- the compound inhibits the reaction [Carbon Tetrachloride results in increased expression of SEC24B mRNA] (PMID 31150632)
- the compound inhibits the reaction [Carbon Tetrachloride results in decreased expression of SELENBP1 mRNA] (PMID 31150632)
- the compound inhibits the reaction [Carbon Tetrachloride results in increased expression of SELP mRNA] (PMID 31150632)
- the compound inhibits the reaction [Carbon Tetrachloride results in increased expression of SEMA3C mRNA] (PMID 31150632)
- the compound inhibits the reaction [Carbon Tetrachloride results in increased expression of SEMA3F mRNA] (PMID 31150632)
- the compound inhibits the reaction [Carbon Tetrachloride results in decreased expression of SEMA4G mRNA] (PMID 31150632)
- the compound inhibits the reaction [Carbon Tetrachloride results in increased expression of SEMA7A mRNA] (PMID 31150632)
- the compound inhibits the reaction [Carbon Tetrachloride results in decreased expression of SENP7 mRNA] (PMID 31150632)
- the compound inhibits the reaction [Carbon Tetrachloride results in increased expression of SEPTIN11 mRNA] (PMID 31150632)
- the compound inhibits the reaction [Carbon Tetrachloride results in decreased expression of SERHL2 mRNA] (PMID 31150632)
- the compound inhibits the reaction [Carbon Tetrachloride results in increased expression of SERINC2 mRNA] (PMID 31150632)
- the compound inhibits the reaction [Carbon Tetrachloride results in decreased expression of SERPINA11 mRNA] (PMID 31150632)
- the compound inhibits the reaction [Carbon Tetrachloride results in decreased expression of SERPINA3C mRNA] (PMID 31150632)
- the compound inhibits the reaction [Carbon Tetrachloride results in increased expression of SERPINA3N mRNA] (PMID 31150632)
- the compound inhibits the reaction [Carbon Tetrachloride results in decreased expression of SERPINA4 mRNA] (PMID 31150632)
- the compound inhibits the reaction [Carbon Tetrachloride results in decreased expression of SERPINA6 mRNA] (PMID 31150632)
- the compound inhibits the reaction [Carbon Tetrachloride results in decreased expression of SERPINA7 mRNA] (PMID 31150632)
- the compound inhibits the reaction [Carbon Tetrachloride results in increased expression of SERPINB8 mRNA] (PMID 31150632)
- the compound inhibits the reaction [Carbon Tetrachloride results in decreased expression of SERPIND1 mRNA] (PMID 31150632)
- the compound inhibits the reaction [Carbon Tetrachloride results in increased expression of SESN2 mRNA] (PMID 31150632)
- the compound inhibits the reaction [Carbon Tetrachloride results in increased expression of SESTD1 mRNA] (PMID 31150632)
- the compound inhibits the reaction [Carbon Tetrachloride results in increased expression of SET mRNA] (PMID 31150632)
- the compound inhibits the reaction [Carbon Tetrachloride results in increased expression of SETD4 mRNA] (PMID 31150632)
- the compound inhibits the reaction [Carbon Tetrachloride results in increased expression of SF1 mRNA] (PMID 31150632)
- the compound inhibits the reaction [Carbon Tetrachloride results in increased expression of SF3B4 mRNA] (PMID 31150632)
- the compound inhibits the reaction [Carbon Tetrachloride results in decreased expression of SFI1 mRNA] (PMID 31150632)
- the compound inhibits the reaction [Carbon Tetrachloride results in decreased expression of SFXN2 mRNA] (PMID 31150632)
- the compound inhibits the reaction [Carbon Tetrachloride results in decreased expression of SFXN5 mRNA] (PMID 31150632)
- the compound inhibits the reaction [Carbon Tetrachloride results in increased expression of SGMS2 mRNA] (PMID 31150632)
- the compound inhibits the reaction [Carbon Tetrachloride results in decreased expression of SH3BGRL mRNA] (PMID 31150632)
- the compound inhibits the reaction [Carbon Tetrachloride results in decreased expression of SH3BP5 mRNA] (PMID 31150632)
- the compound inhibits the reaction [Carbon Tetrachloride results in decreased expression of SH3GL3 mRNA] (PMID 31150632)
- the compound inhibits the reaction [Carbon Tetrachloride results in decreased expression of SH3GLB2 mRNA] (PMID 31150632)
- the compound inhibits the reaction [Carbon Tetrachloride results in increased expression of SH3PXD2B mRNA] (PMID 31150632)
- the compound inhibits the reaction [Carbon Tetrachloride results in decreased expression of SHANK2 mRNA] (PMID 31150632)
- the compound inhibits the reaction [Carbon Tetrachloride results in increased expression of SHC1 mRNA] (PMID 31150632)
- the compound inhibits the reaction [Carbon Tetrachloride results in decreased expression of SHF mRNA] (PMID 31150632)
- the compound inhibits the reaction [Carbon Tetrachloride results in decreased expression of SHISA3 mRNA] (PMID 31150632)
- the compound inhibits the reaction [Carbon Tetrachloride results in decreased expression of SHMT1 mRNA] (PMID 31150632)
- the compound inhibits the reaction [Carbon Tetrachloride results in decreased expression of SIAE mRNA] (PMID 31150632)
- the compound inhibits the reaction [Carbon Tetrachloride results in decreased expression of SIDT2 mRNA] (PMID 31150632)
- the compound inhibits the reaction [Carbon Tetrachloride results in decreased expression of SIGIRR mRNA] (PMID 31150632)
- the compound inhibits the reaction [Carbon Tetrachloride results in decreased expression of SIRT3 mRNA] (PMID 31150632)
- the compound inhibits the reaction [Carbon Tetrachloride results in decreased expression of SIRT4 mRNA] (PMID 31150632)
- the compound inhibits the reaction [Carbon Tetrachloride results in decreased expression of SLC10A1 mRNA] (PMID 31150632)
- the compound inhibits the reaction [Carbon Tetrachloride results in decreased expression of SLC10A5 mRNA] (PMID 31150632)
- the compound inhibits the reaction [Carbon Tetrachloride results in increased expression of SLC12A4 mRNA] (PMID 31150632)
- the compound inhibits the reaction [Carbon Tetrachloride results in decreased expression of SLC13A2 mRNA] (PMID 31150632)
- the compound inhibits the reaction [Carbon Tetrachloride results in decreased expression of SLC13A3 mRNA] (PMID 31150632)
- the compound inhibits the reaction [Carbon Tetrachloride results in increased expression of SLC16A1 mRNA] (PMID 31150632)
- the compound inhibits the reaction [Carbon Tetrachloride results in decreased expression of SLC16A12 mRNA] (PMID 31150632)
- the compound inhibits the reaction [Carbon Tetrachloride results in decreased expression of SLC16A2 mRNA] (PMID 31150632)
- the compound inhibits the reaction [Carbon Tetrachloride results in decreased expression of SLC16A4 mRNA] (PMID 31150632)
- the compound inhibits the reaction [Carbon Tetrachloride results in decreased expression of SLC16A7 mRNA] (PMID 31150632)
- the compound inhibits the reaction [Carbon Tetrachloride results in decreased expression of SLC17A2 mRNA] (PMID 31150632)
- the compound inhibits the reaction [Carbon Tetrachloride results in decreased expression of SLC17A5 mRNA] (PMID 31150632)
- the compound inhibits the reaction [Carbon Tetrachloride results in decreased expression of SLC17A8 mRNA] (PMID 31150632)
- the compound inhibits the reaction [Carbon Tetrachloride results in decreased expression of SLC19A2 mRNA] (PMID 31150632)
- the compound inhibits the reaction [Carbon Tetrachloride results in decreased expression of SLC1A2 mRNA] (PMID 31150632)
- the compound inhibits the reaction [Carbon Tetrachloride results in increased expression of SLC1A4 mRNA] (PMID 31150632)
- the compound inhibits the reaction [Carbon Tetrachloride results in decreased expression of SLC22A1 mRNA] (PMID 31150632)
- the compound inhibits the reaction [Carbon Tetrachloride results in decreased expression of SLC22A17 mRNA] (PMID 31150632)
- the compound inhibits the reaction [Carbon Tetrachloride results in decreased expression of SLC22A18 mRNA] (PMID 31150632)
- the compound inhibits the reaction [Carbon Tetrachloride results in decreased expression of SLC22A23 mRNA] (PMID 31150632)
- the compound inhibits the reaction [Carbon Tetrachloride results in decreased expression of SLC22A5 mRNA] (PMID 31150632)
- the compound inhibits the reaction [Carbon Tetrachloride results in decreased expression of SLC22A7 mRNA] (PMID 31150632)
- the compound inhibits the reaction [Carbon Tetrachloride results in decreased expression of SLC22A7-PS1 mRNA] (PMID 31150632)
- the compound inhibits the reaction [Carbon Tetrachloride results in decreased expression of SLC23A1 mRNA] (PMID 31150632)
- the compound inhibits the reaction [Carbon Tetrachloride results in decreased expression of SLC25A10 mRNA] (PMID 31150632)
- the compound inhibits the reaction [Carbon Tetrachloride results in decreased expression of SLC25A11 mRNA] (PMID 31150632)
- the compound inhibits the reaction [Carbon Tetrachloride results in decreased expression of SLC25A12 mRNA] (PMID 31150632)
- the compound inhibits the reaction [Carbon Tetrachloride results in decreased expression of SLC25A13 mRNA] (PMID 31150632)
- the compound inhibits the reaction [Carbon Tetrachloride results in decreased expression of SLC25A15 mRNA] (PMID 31150632)
- the compound inhibits the reaction [Carbon Tetrachloride results in decreased expression of SLC25A16 mRNA] (PMID 31150632)
- the compound inhibits the reaction [Carbon Tetrachloride results in decreased expression of SLC25A23 mRNA] (PMID 31150632)
- the compound inhibits the reaction [Carbon Tetrachloride results in decreased expression of SLC25A40 mRNA] (PMID 31150632)
- the compound inhibits the reaction [Carbon Tetrachloride results in decreased expression of SLC25A42 mRNA] (PMID 31150632)
- the compound inhibits the reaction [Carbon Tetrachloride results in decreased expression of SLC25A45 mRNA] (PMID 31150632)
- the compound inhibits the reaction [Carbon Tetrachloride results in decreased expression of SLC25A48 mRNA] (PMID 31150632)
- the compound inhibits the reaction [Carbon Tetrachloride results in decreased expression of SLC25A51 mRNA] (PMID 31150632)
- the compound inhibits the reaction [Carbon Tetrachloride results in decreased expression of SLC27A2 mRNA] (PMID 31150632)
- the compound inhibits the reaction [Carbon Tetrachloride results in decreased expression of SLC27A5 mRNA] (PMID 31150632)
- the compound inhibits the reaction [Carbon Tetrachloride results in decreased expression of SLC29A1 mRNA] (PMID 31150632)
- the compound inhibits the reaction [Carbon Tetrachloride results in decreased expression of SLC29A3 mRNA] (PMID 31150632)
- the compound inhibits the reaction [Carbon Tetrachloride results in decreased expression of SLC2A12 mRNA] (PMID 31150632)
- the compound inhibits the reaction [Carbon Tetrachloride results in decreased expression of SLC2A9 mRNA] (PMID 31150632)
- the compound inhibits the reaction [Carbon Tetrachloride results in decreased expression of SLC30A10 mRNA] (PMID 31150632)
- the compound inhibits the reaction [Carbon Tetrachloride results in increased expression of SLC30A7 mRNA] (PMID 31150632)
- the compound inhibits the reaction [Carbon Tetrachloride results in decreased expression of SLC35A3 mRNA] (PMID 31150632)
- the compound inhibits the reaction [Carbon Tetrachloride results in increased expression of SLC35B1 mRNA] (PMID 31150632)
- the compound inhibits the reaction [Carbon Tetrachloride results in increased expression of SLC35E1 mRNA] (PMID 31150632)
- the compound inhibits the reaction [Carbon Tetrachloride results in decreased expression of SLC35E2B mRNA] (PMID 31150632)
- the compound inhibits the reaction [Carbon Tetrachloride results in increased expression of SLC35F2 mRNA] (PMID 31150632)
- the compound inhibits the reaction [Carbon Tetrachloride results in increased expression of SLC35G1 mRNA] (PMID 31150632)
- the compound inhibits the reaction [Carbon Tetrachloride results in decreased expression of SLC36A1 mRNA] (PMID 31150632)
- the compound inhibits the reaction [Carbon Tetrachloride results in decreased expression of SLC37A4 mRNA] (PMID 31150632)
- the compound inhibits the reaction [Carbon Tetrachloride results in decreased expression of SLC38A4 mRNA] (PMID 31150632)
- the compound inhibits the reaction [Carbon Tetrachloride results in decreased expression of SLC39A5 mRNA] (PMID 31150632)
- the compound inhibits the reaction [Carbon Tetrachloride results in increased expression of SLC39A6 mRNA] (PMID 31150632)
- the compound inhibits the reaction [Carbon Tetrachloride results in decreased expression of SLC39A8 mRNA] (PMID 31150632)
- the compound inhibits the reaction [Carbon Tetrachloride results in increased expression of SLC3A2 mRNA] (PMID 31150632)
- the compound inhibits the reaction [Carbon Tetrachloride results in decreased expression of SLC43A1 mRNA] (PMID 31150632)
- the compound inhibits the reaction [Carbon Tetrachloride results in decreased expression of SLC44A4 mRNA] (PMID 31150632)
- the compound inhibits the reaction [Carbon Tetrachloride results in decreased expression of SLC45A3 mRNA] (PMID 31150632)
- the compound inhibits the reaction [Carbon Tetrachloride results in decreased expression of SLC46A3 mRNA] (PMID 31150632)
- the compound inhibits the reaction [Carbon Tetrachloride results in increased expression of SLC5A3 mRNA] (PMID 31150632)
- the compound inhibits the reaction [Carbon Tetrachloride results in decreased expression of SLC6A12 mRNA] (PMID 31150632)
- the compound inhibits the reaction [Carbon Tetrachloride results in decreased expression of SLC6A13 mRNA] (PMID 31150632)
- the compound inhibits the reaction [Carbon Tetrachloride results in increased expression of SLC6A9 mRNA] (PMID 31150632)
- the compound inhibits the reaction [Carbon Tetrachloride results in increased expression of SLC7A1 mRNA] (PMID 31150632)
- the compound inhibits the reaction [Carbon Tetrachloride results in increased expression of SLC7A11 mRNA] (PMID 31150632)
- the compound inhibits the reaction [Carbon Tetrachloride results in increased expression of SLC7A6OS mRNA] (PMID 31150632)
- the compound inhibits the reaction [Carbon Tetrachloride results in decreased expression of SLCO1A1 mRNA] (PMID 31150632)
- the compound inhibits the reaction [Carbon Tetrachloride results in decreased expression of SLCO1B2 mRNA] (PMID 31150632)
- the compound inhibits the reaction [Carbon Tetrachloride results in decreased expression of SLCO2A1 mRNA] (PMID 31150632)
- the compound inhibits the reaction [Carbon Tetrachloride results in decreased expression of SLCO2B1 mRNA] (PMID 31150632)
- the compound inhibits the reaction [Carbon Tetrachloride results in decreased expression of SLFN5 mRNA] (PMID 31150632)
- the compound inhibits the reaction [Carbon Tetrachloride results in increased expression of SLU7 mRNA] (PMID 31150632)

Compound: schizandrin B (MeSH C015499)
